Cell cycle, cellular development, and cellular growth and proliferation network following altered plane of nutrition for the first 21 weeks of life in skeletal muscle tissue of heifer calves
Effect of enhanced early life nutrition on the M. longissimus thoracis et lumborum transcriptome of crossbred beef heifer calves. Kate Keogh, et al. Sci Rep. 2025;15(NA). PMC12216419, F4

Cell cycle, cellular development, and cellular growth and proliferation network following altered plane of nutrition for the first 21 weeks of life in skeletal muscle tissue of heifer calves. The network (network 3) is displayed graphically as nodes (genes). The node colour intensity indicates the expression of genes; with red representing up-regulation and green, down-regulation in calves fed the High plane of nutrition compared to those fed a moderate plane of nutrition up to 21 weeks of age. The network image was generated through the use of IPA (QIAGEN Inc., https://www.qiagenbio-informatics.com/products/ingenuity-pathway-analysis21)

Automatic matches of the figure's words to Homo sapiens gene names (unchecked): KIAA0753, CKAP2, FBXL7, PCSK4, SMAD2, SMAD3, E2F3, APC, MNS1, CEBPD, GPAT3, EPAS1, CNTFR, ABHD4, ACO2, RNF122, KCNQ5, PDK3
